Organism: Homo sapiens
Source: DisGeNet, disease

Members (3):
IKBKB, NCOR1, UGT1A1

Category: Hyperbilirubinemia, Neonatal